iECDH1ME8569_1439: Alternate Carbon and Nitrogen source, Amines and Polyamines Metabolism
Organism: Escherichia coli DH1
1 reaction and 1 gene.
The model file names no subsystems; reactions are grouped by the subsystem or pathway that their identifiers have in BiGG, VMH, KEGG or MetaCyc, so a group may be only a fragment of its pathway.

- Betaine aldehyde + H2O + NADP+ -> Glycine betaine + 2 H+ + NADPH in the cytosol. Betaine-aldehyde dehydrogenase (EC 1.2.1.8), encoded by betB [ECDH1ME8569_0300].